BIRC6 (baculoviral IAP repeat containing 6)
Homo sapiens, UbiBrowser, known E3 ligase substrates

E3 family: Other

Substrates (1):
- DIABLO (diablo IAP-binding mitochondrial protein): PMID 15300255
